EC 4.2.3.50: (+)-alpha-santalene synthase [(2Z,6Z)-farnesyl diphosphate cyclizing]

Class: Lyases (EC 4.-.-.-) > Carbon-oxygen lyases (EC 4.2.-.-) > Acting on phosphates (EC 4.2.3.-)
Reaction catalysed:
- (2Z,6Z)-farnesyl diphosphate = (+)-alpha-santalene + diphosphate
Rhea reactions: (2Z,6Z)-farnesyl diphosphate = (+)-alpha-santalene + diphosphate (RHEA:30463)
Comments:
- The enzyme synthesizes a mixture of sesquiterpenoids from (2Z,6Z)-farnesyl diphosphate.
- Following dephosphorylation of (2Z,6Z)-farnesyl diphosphate, the (2Z,6Z)-farnesyl carbocation is converted to either the (6R)- or the (6S)-bisabolyl cations depending on the stereochemistry of the 6,1 closure.
- The (6R)-bisabolyl cation will then lead to the formation of (+)-alpha-santalene (EC 4.2.3.50), while the (6S)-bisabolyl cation will give rise to (+)-endo-beta-bergamotene (see EC 4.2.3.53) as well as (-)-endo-alpha-bergamotene (see EC 4.2.3.54).
- Small amounts of (-)-epi-beta-santalene are also formed from the (6R)-bisabolyl cation and small amounts of (-)-exo-alpha-bergamotene are formed from the (6S)-bisabolyl cation.
Cofactors recorded on its proteins: Mg(2+) (1), Mn(2+) (1)

Swiss-Prot proteins (1 in 1 organisms):
- Solanum habrochaites (Wild tomato) (Lycopersicon hirsutum): SBS (B8XA41)
